One subsystem of Koduru2022 - Leuconostoc mesenteroides subsp. mesenteroides ATCC 8293 (BioModels MODEL2311240001), a genome-scale metabolic model of Leuconostoc mesenteroides subsp. mesenteroides ATCC 8293: 11 reactions and 13 genes.

1. alcohol dehydrogenase (2-Methylbutanol), EC 1.1.1.1
   2-methylbutanol + NAD+ <=> 2-methylbutanal + H+ + NADH  (cytoplasm)
   Genes: adhE [LEUM_RS00695] or adhP [LEUM_RS09340]

2. 3-methylbutanol dehydrogenase, EC 1.1.1.1
   3-methylbutanal + H+ + NADH <=> 3-methylbutanol + NAD+  (cytoplasm)
   Genes: adhE [LEUM_RS00695] or adhP [LEUM_RS09340]

3. (R)-acetoin dehydrogenase, EC 1.1.1.303
   Diacetyl + H+ + NADH <=> (R)-Acetoin + NAD+  (cytoplasm)
   Genes: LEUM_RS00550 or LEUM_RS00690 or LEUM_RS04445 or LEUM_RS05600

4. (R,R)-butanediol dehydrogenase, EC 1.1.1.4
   (R,R)-2,3-Butanediol + NAD+ <=> (R)-Acetoin + H+ + NADH  (cytoplasm)
   Genes: LEUM_RS00550 or LEUM_RS00690 or LEUM_RS04445 or LEUM_RS05600

5. acetoin dehydrogenase complex, E1 component, beta subunit, EC 2.3.1.190
   (R)-Acetoin + CoA + NAD+ => Acetaldehyde + Acetyl-CoA + H+ + NADH  (cytoplasm)
   Genes: LEUM_RS03590 and LEUM_RS03595

6. butyraldehyde:NAD+ oxidoreductase (CoA-acetylating), EC 1.2.1.10
   Butanoyl-CoA + H+ + NADH <=> Butanal + CoA + NAD+  (cytoplasm)
   Genes: adhE [LEUM_RS00695]

7. 2-Acetolactate pyruvate-lyase, EC 2.2.1.6
   2-Oxobutanoate + H+ + Pyruvate => (S)-2-Aceto-2-hydroxybutanoate + CO2  (cytoplasm)
   Genes: alsS [LEUM_RS02545] or (LEUM_RS09535 and ilvB [LEUM_RS09540])

8. acetolactate decarboxylase, EC 4.1.1.5
   (S)-2-Acetolactate + H+ => (R)-Acetoin + CO2  (cytoplasm)
   Genes: budA [LEUM_RS04655] or budA [LEUM_RS02685]

9. 2 methylbutanoyl p acyl kinase, EC 2.7.2.1
   2 methylbutanoyl p + ADP => 2-methyl butanoic acid + ATP  (cytoplasm)
   Genes: LEUM_RS02290

10. isovaleryl p acyl kinase, EC 2.7.2.1
   ADP + Isovaleryl phosphate => 3-methylbutanoic acid + ATP  (cytoplasm)
   Genes: LEUM_RS02290

11. isobutyryl p acyl kinase, EC 2.7.2.1
   ADP + isobutyryl_phosphate => 2-methylpropanoic acid + ATP  (cytoplasm)
   Genes: LEUM_RS02290

Subsystem: Butanoate metabolism